EC 3.4.24.11: neprilysin (BRENDA) (part 7 of 9)
Reaction: preferential cleavage of polypeptides between hydrophobic residues, particularly with Phe or Tyr at P1'

Expression:
- down-regulated (NEP expression is down-regulated in bovine vascular endothelial cells by physiological laminar shear, possibly via a mechanotransduction mechanism involving NADPH oxidase-induced reactive oxygen species production); Bos taurus [Fitzpatrick 2009]
- down-regulated (decreased expresssion upon treatment with Cu2+); Mus musculus [Li 2010]
- down-regulated (treatment of neuroblastoma cells NB7 with 10 mM L685,458 a potent gamma-secretase inhibitor substantially reduces NEP expression); Homo sapiens [Belyaev 2009]
- up-regulated (ethanol induces an increase in NEP mRNA in the frontal cortex); Rattus norvegicus [Morales-Mulia 2012]
- up-regulated (in neuroblastoma SH-SY5Y cells neprilysin expression is up-regulated estrogen. Upregulation of neprilysin by estrogen is dependent on both estrogen receptor alpha and beta, and ligand-activated estrogen receptor regulates expression of neprilysin through physical interactions between estrogen receptor and estrogen response elements identified in the neprilysin gene); Homo sapiens [Liang 2010]
- up-regulated (six-week intermittent hypoxia increases NEP expression and activity, selectively in temporal cortex, but not in the hippocampus and frontal cortex. The increase in NEP activity and expression is reverted followed by two weeks recovery in normoxia); Rattus norvegicus [de Oliveira 2018]
- up-regulated (treatment of cells with and histone deacetylase inhibitor sodium valproate or trichostatin A significantly increases NEP mRNA levels and NEP enzymatic activity in neuroblastoma SH-SY5Y cells); Homo sapiens [Belyaev 2009]

Localisation:
- the enzyme is released from endothelial cells via exosomes, the process is dependent on ADAM-17 protease; Homo sapiens [Kuruppu 2014]
- cell surface; Homo sapiens [Gunia 2010]
- extracellular; Homo sapiens [Kuruppu 2014, McKinnie 2016]
- extracellular (extracellular matrix); Homo sapiens, Rattus norvegicus, Mus musculus [Morisaki 2013]
- extracellular (located on the lung surface); Homo sapiens [Leuchte 2015]
- membrane; Sus scrofa, Homo sapiens, Rattus norvegicus, Mus musculus [Bourne 1989, Erdös 1989, Isaac 1988, Spillantini 1990, Walther 2004, Moro 2007, Chin-Chan 2015, Becker 2018]
- membrane (a transmembrane zinc metallopeptidase); Homo sapiens [Webster 2014]
- membrane (axonal membranes, including those in synaptic junctions); Sus scrofa [Erdös 1989]
- membrane (bound); Rattus norvegicus, Bos taurus [Malfroy 1982, Orlowski 1981, Spillantini 1990]
- membrane (caudate and synaptic membranes); Sus scrofa [Matsas 1983]
- membrane (glomerular enzyme is membrane-bound); Canis lupus familiaris [Landry 1993]
- membrane (integral membrane protein); Homo sapiens, Ascaris suum [D'Adamio 1989, Sajid 1995]
- membrane (isoform A is expressed as a membrane bound protein); Drosophila melanogaster [Meyer 2009]
- membrane (localization of mature neprilysin, glycosylated in the Golgi apparatus, in membrane microdomains, i.e. lipid rafts, which are enriched in cholesterol and glycosphingolipids. Localization of the enzyme in lipid rafts is enhanced by its dimerization); Homo sapiens [Sato 2012]
- membrane (membrane-bound); Homo sapiens [Sexton 2012]
- membrane (neprilysin is a transmembrane M13 zinc metalloprotease); Homo sapiens [Moss 2018]
- membrane (neprilysin is a zinc dependent type II integral membrane peptidase); Homo sapiens [Schiering 2016]
- membrane (plasma membrane); Homo sapiens [Painter 1988, Lorkowski 1987]
- membrane (synaptic); Schistocerca gregaria [Isaac 1988]
- membrane (synaptic membranes); Sus scrofa [Matsas 1984b]
- membrane (the enzyme possesses a single transmembrane spanning domain near the N-terminal of the molecule, the active site is located extracellularly, the N-terminal transmembrane region anchors the protein in the membranes, the majority of the protein, including the carboxy terminus is extracellular); Rattus norvegicus [Malfroy 1987b]
- plasma membrane; Homo sapiens [Daily 2006, Park 2013]
- soluble; Homo sapiens [Kuruppu 2014]
- soluble (isoform B is expressed as a soluble protein); Drosophila melanogaster [Meyer 2009]

Source tissue:
- expression and activity of NEP in cognitive-related brain structures of rats submitted to chronic intermittent hypoxia (CIH); Rattus norvegicus [de Oliveira 2018]
- in cerebrocortical blood vessels and in pyramidal neurons; Homo sapiens [Miners 2006]
- membrane-bound NEP from cells overexpressing the murine peptidase; Mus musculus [Becker 2018]
- no activity of CD10/neutral endopeptidase is detected in cultured, non-stimulated keratinocytes from healthy skin; Homo sapiens [Gabrilovac 2004]
- the enzyme is expressed all along the differentiation pathway in B and T cell lineage; Homo sapiens [Beaumont 1989]
- adipocyte (adipocyte membrane); Homo sapiens [Moro 2007]
- adrenal gland; Sus scrofa [Gee 1985]
- amniotic fluid; Homo sapiens [Spillantini 1990]
- B-lymphocyte cell line (mature); Homo sapiens [Beaumont 1989]
- BAEC cell (NEP expression is down-regulated in bovine vascular endothelial cells by physiological laminar shear, possibly via a mechanotransduction mechanism involving NADPH oxidase-induced reactive oxygen species production); Bos taurus [Fitzpatrick 2009]
- blood plasma; Sus scrofa, Homo sapiens [Trebbien 2004, McKinnie 2016]
- bone marrow; Oryctolagus cuniculus [Fournie-Zaluski 1992]
- brain; Homo sapiens, Rattus norvegicus, Sus scrofa, Mus musculus [Erdös 1989, Zajac 1987, Malfroy 1987b, Relton 1983, Roques 1993, Marr 2004, Iwata 2004, de Gortari 2007, Miners 2006, Miners 2008, Marr 2014, Pope 2014, Sato 2012, Becker 2018]
- brain (NEP-like immunoreactivity is significantly reduced in Alzheimer's disease brains compared with normal brains, in the CA4 region NEP is preserved in the hippocampal formation of Alzheimer's disease brains); Homo sapiens [Sekiguchi 2009]
- brain (corpus striatum and globus pallidus); Sus scrofa [Erdös 1989]
- brain (distribution of neprilysin is almost identical in dogs and cats, being high in the striatum, globus pallidus, and substantia nigra, but very low in the cerebral cortex. The white matter and hippocampus are negative. Neprilysin activity in the brain regions is ranked from high to low as follows: thalamus/striatum > cerebral cortex > hippocampus > white matter. Amyloid-beta deposition is first detected at 10 years of age in cats, and both the quantity and frequency of deposition increase with age. Amyloid-beta deposition appears in the cerebral cortex and the hippocampus); Felis catus [Takeuchi 2008]
- brain (distribution of neprilysin is almost identical in dogs and cats, being high in the striatum, globus pallidus, and substantia nigra, but very low in the cerebral cortex. The white matter and hippocampus are negative. Neprilysin activity in the brain regions is ranked from high to low as follows: thalamus/striatum > cerebral cortex > hippocampus > white matter. Amyloid-beta deposition is first detected at 7 years of age in dogs, and both the quantity and frequency of deposition increase with age. Amyloid-beta deposition appears in the cerebral cortex and the hippocampus); Canis lupus familiaris [Takeuchi 2008]
- brain (dura and pia mater); Homo sapiens [Zajac 1987]
- brain (enzyme in sustantia nigra and globus pallidus is localized on nerve terminals originating from neurones in the caudate putamen); Rattus norvegicus [Waksman 1986]
- brain (estrogen regulates neprilysin activity in brain. Ovariectomy leads to a 30% decrease in neprilysin activity at 45 or 85 days, but not 21 days, post surgery); Rattus norvegicus [Huang 2004]
- brain (ethanol induces a transitory increase in NEP activities in the frontal cortex and ventral tegmental area, and in the nucleus accumbens); Rattus norvegicus [Morales-Mulia 2012]
- brain (highest activity in choroid plexus, substantia nigra, caudate putamen, globus pallidus, olfactory tubercle, nucleus accumbens. Moderate activity in amygdala, interpenducular nucleus, molecular layer of the cerebellum, periaqueductal gray matter, and the hippocampus); Rattus norvegicus [Roques 1993]
- brain (in globus pallidus and substantia nigra much of the enzyme is associated with presynaptic nerve terminals originating from efferent striatal neurons); Rattus norvegicus [Erdös 1989]
- brain (medulla, paracortex, cortex); Sus scrofa [Bowes 1986a]
- brain (neprilysin specific activity varies across mouse strains, with the highest activities in kidney and brain of SW mice. Aging is associated with a reduction in brain neprilysin specific activity in SW strain and C57B1/6J strain. The aging- and strain-dependent differences in neprilysin specific activity may explain, at least in part, the roles that aging and background mouse strain play in differential specification of the susceptibility towards the development of cerebral Abeta amyloidosis); Mus musculus [Carter 2006]
- brain (pial membranes associated with brain and spinal cord); Sus scrofa [Bourne 1989]
- brain (six-week intermittent hypoxia increases NEP expression and activity, selectively in temporal cortex, but not in the hippocampus and frontal cortex. The increase in NEP activity and expression is reverted followed by two weeks recovery in normoxia); Rattus norvegicus [de Oliveira 2018]
- brain (striatum); Sus scrofa [Matsas 1984b]
- brain (synaptic membranes); Sus scrofa [Matsas 1984b]
- brain (temporal cortex of amyloid beta(25-35)-infused and healthy rats); Rattus norvegicus [Burgos-Ramos 2009]
- brain (the enzyme level is reduced in the brains of patients with Alzheimer's disease); Homo sapiens [Park 2013]
- Burkitt lymphoma cell; Homo sapiens [Milhiet 1992]
- caudate putamen (a large fraction of the enzyme is localized on intrinsic striatal neurons); Rattus norvegicus [Waksman 1986]
- central nervous system; Homo sapiens, Rattus norvegicus, Sus scrofa, Oryctolagus cuniculus [Erdös 1989, Kenny 1985, Chin-Chan 2015]
- cerebral cortex (low level of neprilysin. Amyloid-beta deposition appears in the cerebral cortex and the hippocampus); Canis lupus familiaris, Felis catus [Takeuchi 2008]
- cerebrospinal fluid; Homo sapiens [Spillantini 1990]
- chondrocyte (from articular cartilage); Sus scrofa [Gee 1985]
- choroid plexus; Sus scrofa [Bourne 1989]
- commercial preparation; Homo sapiens [Hornung 2019]
- commercial preparation (recombinant rhNEP); Homo sapiens [Becker 2018]
- corpus striatum; Mus musculus [Malfroy 1982]
- corpus striatum (distribution of neprilysin is high in the striatum, globus pallidus, and substantia nigra, but very low in the cerebral cortex); Canis lupus familiaris, Felis catus [Takeuchi 2008]
- EA.hy926 cell; Homo sapiens [Kuruppu 2014]
- embryo (expression is demonstrated during embryogenesis in pericardial cells, muscle founder cells, glia cells and male gonads. At least one isoform of NEP4 is found in every developmental stage); Drosophila melanogaster [Meyer 2009]
- endothelial cell; Homo sapiens [Kuruppu 2014]
- endothelial cell (cerebral endothelial cell culture); Mus musculus [Chen 2009]
- epidermis; Homo sapiens [Gunia 2010]
- epithelium; Homo sapiens, Rattus norvegicus, Oryctolagus cuniculus [Erdös 1989]
- fetus; Bos taurus [Sullivan 1989]
- fibroblast; Homo sapiens, Rattus norvegicus, Oryctolagus cuniculus, Mus musculus [Erdös 1989, Lorkowski 1987, Morisaki 2013]
- fibroblast (embryonic); Mus musculus [Pardossi-Piquard 2006]
- frontal cortex; Rattus norvegicus [de Gortari 2007]
- ganglion; Schistocerca gregaria [Isaac 1988]
- globus pallidus (distribution of neprilysin is high in the striatum, globus pallidus, and substantia nigra, but very low in the cerebral cortex); Canis lupus familiaris, Felis catus [Takeuchi 2008]
- gut; Sus scrofa [Gee 1985]
- hair follicle; Mus musculus [Morisaki 2013]
- hair follicle (extracellular matrix, dermal papilla, and follicular epithelium); Rattus norvegicus [Morisaki 2013]
- hair follicle (hair follicles are isolated from occipital scalp specimens, enzyme is localized in extracellular matrix, dermal papilla, and follicular epithelium, and during all stages of the hair cycle); Homo sapiens [Morisaki 2013]
- hair follicle epithelium; Homo sapiens, Rattus norvegicus, Mus musculus [Morisaki 2013]
- heart; Homo sapiens [McKinnie 2016, Ul-Haq 2016]
- HEK-293 cell (both staurosporine-stimulated caspase-3 activation, p53 and neprilysin expression and activity are not affected by over-expression or depletion of presenilin complex component TMP21); Homo sapiens [Dolcini 2008]
- hippocampus; Rattus norvegicus, Homo sapiens [de Gortari 2007, Miners 2006]
- hippocampus (amyloid-beta deposition appears in the cerebral cortex and the hippocampus); Canis lupus familiaris, Felis catus [Takeuchi 2008]
- hippocampus (neurons); Mus musculus [Marr 2004]
- hypophysis; Bos taurus [Orlowski 1981]
- hypophysis (anterior); Sus scrofa [Gee 1985]
- intestine; Homo sapiens, Rattus norvegicus, Oryctolagus cuniculus [Erdös 1989]
- jejunum; Sus scrofa [Gee 1985]
- kidney; Mus musculus, Rattus norvegicus, Homo sapiens, Sus scrofa, Oryctolagus cuniculus, Canis lupus familiaris [Beynon 1981, Stephenson 1988, Danilewicz 1989, Sullivan 1989, Pauwels 1989, Erdös 1989, Vanneste 1988, Painter 1988, Kanazawa 1992, Malfroy 1987a, Malfroy 1987b, Jackson 1986, Hooper 1985, Fournie-Zaluski 1992, Turner 1985, Matsas 1984a, Matsas 1984b, Malfroy 1982, Welches 1993, Li 1995, Walther 2004, Skidgel 2004, Barros 2007, Pryde 2007, Miners 2006]
- kidney; further papers [Groubman 2010]
- kidney (cortex); Sus scrofa, Rattus norvegicus [Gee 1985, Fulcher 1983, Schulz 1991, Sansoe 2006]
- kidney (glomeruli, tubules); Canis lupus familiaris [Landry 1993]
- kidney (microvillar membrane); Sus scrofa [Bourne 1989]
- kidney (neprilysin specific activity varies across mouse strains, with the highest activities in kidney and brain of SW mice); Mus musculus [Carter 2006]
- kidney (renal brush border); Sus scrofa, Oryctolagus cuniculus [Erdös 1989]
- kidney (renal mRNA expression and protein of neprilysin is substantially downregulated during rapid atrial pacing. Irbesartan therapy does not prevent down-regulation of neprilysin. In contrast, TGF-beta1 mRNA expression is up-regulated. Collagen and angiotensin II type 1 receptor expression are not significantly altered by rapid atrial pacing. Application of aldosterone, atrial natriuretic peptide, asymmetric dimethylarginine, and angiotensin peptides fail to cause down-regulation of renal neprilysin expression in vitro); Sus scrofa [Bukowska 2008]
- kidney cortex; Sus scrofa [Bowes 1986b]
- KM-3 cell; Homo sapiens [Milhiet 1992]
- LNCaP cell (high activity); Homo sapiens [Song 2004]
- lung; Sus scrofa, Rattus norvegicus, Mus musculus, Homo sapiens [Gee 1985, Welches 1993, Walther 2004, Barros 2007, Miners 2006, Leuchte 2015]
- lymph node; Sus scrofa [Bowes 1986a, Bowes 1986b, Gee 1985]
- medial mammillary nucleus; Rattus norvegicus [de Gortari 2007]
- muscle (body wall musculature); Ascaris suum [Sajid 1995]
- muscle (in all myopathies NEP expression is directly associated with the degree of muscle fibre regeneration. In inclusion body myositis muscle, the NEP protein is also strongly accumulated in Abeta-bearing abnormal fibres. NEP plays an important role during muscle cell differentiation, possibly through the regulation); Homo sapiens [Broccolini 2006]
- Neuro-2a cell; Mus musculus [Li 2010]
- neuroblastoma cell; Homo sapiens [Chen 2016]
- neuroblastoma cell line (in neuroblastoma SH-SY5Y cells neprilysin expression is up-regulated estrogen); Homo sapiens [Liang 2010]
- neuroblastoma cell line (two neuroblastoma cell lines differing substantially in NEP expression are compared: using chromatin immunoprecipitation it is shown that amyloid precursor protein is bound directly to the NEP promoter in high NEP-expresser (NB7) cells but not in low-expresser (SH-SY5Y) cells. The methylation status of the NEP promoter does not regulate expression in these cells, whereas the histone deacetylase inhibitors trichostatin A and valproate partly restore NEP expression and activity in SH-SY5Y cells); Homo sapiens [Belyaev 2009]
- neuron; Homo sapiens [Chin-Chan 2015]

References:
[Beynon 1981] Beynon, R.J.; Shannon, J.D.; Bond, J.S. Purification and characterization of a metallo-endoproteinase from mouse kidney (1981), Biochem. J., 199, 591-598.
[Stephenson 1988] Stephenson, S.L.; Kenny, A.J. The metabolism of neuropeptides. Hydrolysis of peptides by the phosphoramidon-insensitive rat kidney enzyme endopeptidase-2 and by rat microvillar membranes (1988), Biochem. J., 255, 45-51.
[Danilewicz 1989] Danilewicz, J.C.; Barclay, P.L.; Barnish, I.T.; Brown, D.; Campbell, S.F.; James, K.; Samuels, G.M.R.; Terrett, N.K.; Wythes, M.J. UK-69,578, a novel inhibitor of EC 3.4.24.11 which increases endogenous ANF levels and is natriuretic and diuretic (1989), Biochem. Biophys. Res. Commun., 164, 58-65.
[D'Adamio 1989] D'Adamio, L.; Shipp, M.A.; Masteller, E.L.; Reinherz, E.L. Organization of the gene encoding common acute lymphoblastic leukemia antigen (neutral endopeptidase 24.11): multiple miniexons and separate 5 untranslated regions (1989), Proc. Natl. Acad. Sci. USA, 86, 7103-7107.
[Sullivan 1989] Sullivan, J.; Johnson, A.R. Detection and analysis of neutral endopeptidase from tissues with substrate gel electrophoresis (1989), Biochem. Biophys. Res. Commun., 162, 300-307.
[Pauwels 1989] Pauwels, S.; Najdovski, T.; Dimaline, R.; Lee, C.M.; Deschodt-Lanckman, M. Degradation of human gastrin and CCK by endopeptidase 24.11: differential behaviour of the sulphated and unsulphated peptides (1989), Biochim. Biophys. Acta, 996, 82-88.
[Beaumont 1989] Beaumont, A.; Brouet, J.C.; Roques, B.P. Neutral endopeptidase 24.11 and angiotensin converting enzyme like activity in CALLA positive and CALLA negative lymphoid cells (1989), Biochem. Biophys. Res. Commun., 160, 1323-1329.
[Bourne 1989] Bourne, A.; Barnes, K.; Taylor, B.A.; Turner, A.J.; Kenny, A.J. Membrane peptidases in the pig choroid plexus and on other cell surfaces in contact with the cerebrospinal fluid (1989), Biochem. J., 259, 69-80.
[Erdös 1989] Erdös, E.G.; Skidgel, R.A. Neutral endopeptidase 24.11 (enkephalinase) and related regulators of peptide hormones (1989), FASEB J., 3, 145-151.
[Isaac 1988] Isaac, R.E. Neuropeptide-degrading endopeptidase activity of locust (Schistocerca gregaria) synaptic membranes (1988), Biochem. J., 255, 843-847.
[Vanneste 1988] Vanneste, Y.; Michel, A.; Dimaline, R.; Najdovski, T.; Deschodt-Lanckman, M. Hydrolysis of alpha-human atrial natriuretic peptide in vitro by human kidney membranes and purified endopeptidase-24.11. Evidence for a novel cleavage site (1988), Biochem. J., 254, 531-537.
[Painter 1988] Painter, R.G.; Dukes, R.; Sullivan, J.; Carter, R.; Erdös, E.G.; Johnson, A.R. Function of neutral endopeptidase on the cell membrane of human neutrophils (1988), J. Biol. Chem., 263, 9456-9461.
[Sajid 1995] Sajid, M.; Isaac, R.E. Identification and properties of a neuropeptide-degrading endopeptidase (neprilysin) of Ascaris suum muscle (1995), Parasitology, 111, 599-608.
[Lorkowski 1987] Lorkowski, G.; Zijderhand-Bleekemolen, J.E.; Erdös, E.G.; von Figura, K.; Hasilik, A. Neutral endopeptidase-24.11 (enkephalinase). Biosynthesis and localization in human fibroblasts (1987), Biochem. J., 248, 345-350.
[Kanazawa 1992] Kanazawa, M.; Casley, D.J.; Sybertz, E.J.; Haslanger, M.F.; Johnston, C.I. Localization and characterization of neutral metalloendopeptidase (EC 3.4.24.11), the degradative enzyme for atrial natriuretic peptide, in rat kidney using a radioiodinated neutral metalloendopeptidase inhibitor (1992), J. Pharmacol. Exp. Ther., 261, 1231-1237.
[Zajac 1987] Zajac, J.M.; Charnay, Y.; Soleilhac, J.M.; Sales, N.; Roques, B.P. Enkephalin-degrading enzymes and angiotensin-converting enzyme in human and rat meninges (1987), FEBS Lett., 216, 118-122.
[Malfroy 1987a] Malfroy, B.; Burnier, J. New substrates for enkephalinase (neutral endopeptidase) based on fluorescence energy transfer (1987), Biochem. Biophys. Res. Commun., 143, 58-66.
[Malfroy 1987b] Malfroy, B.; Schofield, P.R.; Kuang, W.J.; Seeburg, P.H.; Mason, A.J.; Henzel, W.J. Molecular cloning and amino acid sequence of rat enkephalinase (1987), Biochem. Biophys. Res. Commun., 144, 59-66.
[Waksman 1986] Waksman, G.; Hamel, E.; Delay-Goyet, P.; Roques, B.P. Neuronal localization of the neutral endopeptidase enkephalinase in rat brain revealed by lesions and autoradiography (1986), EMBO J., 5, 3163-3166.
[Jackson 1986] Jackson, D.G.; Hersh, L.B. Reaction of neutral endopeptidase 24.11 (enkephalinase) with arginine reagents (1986), J. Biol. Chem., 261, 8649-8654.
[Bowes 1986a] Bowes, M.A.; Kenny, A.J. Endopeptidase-24.11 in pig lymph nodes. Purification and immunocytochemical localization in reticular cells (1986), Biochem. J., 236, 801-810.
[Bowes 1986b] Bowes, M.A.; Kenny, A.J. Endopeptidase-24.11 in lymphoid tissues (1986), Biochem. Soc. Trans., 14, 75-76.
[Hooper 1985] Hooper, N.M.; Kenny, A.J.; Turner, A.J. The metabolism of neuropeptides. Neurokinin A (substance K) is a substrate for endopeptidase-24.11 but not for peptidyl dipeptidase A (angiotensin-converting enzyme) (1985), Biochem. J., 231, 357-361.
[Kenny 1985] Kenny, A.J.; Bowes, M.A.; Gee, N.S.; Matsas, R. Endopeptidase-24.11: a cell-surface enzyme for metabolizing regulatory peptides (1985), Biochem. Soc. Trans., 13, 293-295.
[Fournie-Zaluski 1992] Fournie-Zaluski, M.C.; Soleilhac, J.M.; Turcaud, S.; Lai-Kuen, R.; Crine, P.; Beaumont, A.; Roques, B.P. Development of [125I]RB104, a potent inhibitor of neutral endopeptidase 24.11, and its use in detecting nanogram quantities of the enzyme by inhibitor gel electrophoresis (1992), Proc. Natl. Acad. Sci. USA, 89, 6388-6392.
[Turner 1985] Turner, A.J.; Matsas, R.; Kenny, A.J. Endopeptidase-24.11 and neuropeptide metabolism (1985), Biochem. Soc. Trans., 13, 39-42.
[Gee 1985] Gee, N.S.; Bowes, M.A.; Buck, P.; Kenny, A.J. An immunoradiometric assay for endopeptidase-24.11 shows it to be a widely distributed enzyme in pig tissues (1985), Biochem. J., 228, 119-126.
[Matsas 1984a] Matsas, R.; Kenny, A.J.; Turner, A.J. The metabolism of neuropeptides. The hydrolysis of peptides, including enkephalins, tachykinins and their analogues, by endopeptidase-24.11 (1984), Biochem. J., 223, 433-440.
[Matsas 1984b] Matsas, R.; Turner, A.J.; Kenny, A.J. Endopeptidase-24.11 and aminopeptidase activity in brain synaptic membranes are jointly responsible for the hydrolysis of cholecystokinin octapeptide (CCK-8) (1984), FEBS Lett., 175, 124-128.
[Relton 1983] Relton, J.M.; Gee, N.S.; Matsas, R.; Turner, A.J.; Kenny, A.J. Purification of endopeptidase-24.11 ( enkephalinase ) from pig brain by immunoadsorbent chromatography (1983), Biochem. J., 215, 519-523.
[Fulcher 1983] Fulcher, I.S.; Kenny, A.J. Proteins of the kidney microvillar membrane. The amphipathic forms of endopeptidase purified from pig kidneys (1983), Biochem. J., 211, 743-753.
[Matsas 1983] Matsas, R.; Fulcher, I.S.; Kenny, A.J.; Turner, A.J. Substance P and [Leu]enkephalin are hydrolyzed by an enzyme in pig caudate synaptic membranes that is identical with the endopeptidase of kidney microvilli (1983), Proc. Natl. Acad. Sci. USA, 80, 3111-3115.
[Landry 1993] Landry, C.; Santagata, P.; Bawab, W.; Fournie-Zaluski, M.C.; Roques, B.P.; Vinay, P.; Crine, P. Characterization of neutral endopeptidase 24.11 in dog glomeruli (1993), Biochem. J., 291, 773-779.
[Malfroy 1982] Malfroy, B.; Schwartz, J.C. Properties of enkephalinase from rat kidney: comparison of dipeptidyl-carboxypeptidase and endopeptidase activities (1982), Biochem. Biophys. Res. Commun., 106, 276-285.
[Orlowski 1981] Orlowski, M.; Wilk, S. Purification and specificity of a membrane-bound metalloendopeptidase from bovine pituitaries (1981), Biochemistry, 20, 4942-4950.
[Roques 1993] Roques, B.P.; Noble, F.; Dauge, V.; Fournie-Zaluski, M.C.; Beaumont, A. Neutral endopeptidase 24.11: structure, inhibition, and experimental and clinical pharmacology (1993), Pharmacol. Rev., 45, 87-146.
[Welches 1993] Welches, W.R.; Broshihan, K.B.; Ferrario, C.M. A comparison of the properties and enzymatic activities of three angiotensin processing enzymes: angiotensin converting enzyme, prolyl endopeptidase and neutral endopeptidase 24.11 (1993), Life Sci., 52, 1461-1480.
[Schulz 1991] Schulz, R.; Sakane, Y.; Berry, C.; Ghai, R. Characterisation of neutral endopeptidase 3.4.24.11 (NEP) in the kidney: comparison between normotensive, genetically hypertensive and experimentally hypertensive rats (1991), J. Enzyme Inhib., 4, 347-358.
[Spillantini 1990] Spillantini, M.G.; Sicuteri, F.; Salmon, S.; Malfroy, B. Characterization of endopeptidase 3.4.24.11 ( enkephalinase ) activity in human plasma and cerebrospinal fluid (1990), Biochem. Pharmacol., 39, 1353-1356.
[Li 1995] Li, C.; Hersh, L.B. Neprilysin: assay methods, purification, and characterization (1995), Methods Enzymol., 248, 253-263.
[Milhiet 1992] Milhiet, P.E.; Dennin, F.; Giocondi, M.C.; le Grimellec, C.; Garbay-Jaureguiberry, C.; Boucheix, C.; Roques, B.P. Detection of neutral endopeptidase-24.11/CD10 by flow cytometry and photomicroscopy using a new fluorescent inhibitor (1992), Anal. Biochem., 205, 57-64.
[Gabrilovac 2004] Gabrilovac, J.; Cupic, B.; Breljak, D.; Zekusic, M.; Boranic, M. Expression of CD13/aminopeptidase N and CD10/neutral endopeptidase on cultured human keratinocytes (2004), Immunol. Lett., 91, 39-47.
[Trebbien 2004] Trebbien, R.; Klarskov, L.; Olesen, M.; Holst, J.J.; Carr, R.D.; Deacon, C.F. Neutral endopeptidase 24.11 is important for the degradation of both endogenous and exogenous glucagon in anesthetized pigs (2004), Am. J. Physiol. Endocrinol. Metab., 287, E431-E438.
[Sansoe 2006] Sansoe, G.; Aragno, M.; Mastrocola, R.; Cutrin, J.C.; Silvano, S.; Mengozzi, G.; Smedile, A.; Rosina, F.; Danni, O.; Rizzetto, M. Overexpression of kidney neutral endopeptidase (EC 3.4.24.11) and renal function in experimental cirrhosis (2006), Am. J. Physiol. Renal Physiol., 290, F1337-F1343.
[Walther 2004] Walther, T.; Stepan, H.; Pankow, K.; Becker, M.; Schultheiss, H.P.; Siems, W.E. Biochemical analysis of neutral endopeptidase activity reveals independent catabolism of atrial and brain natriuretic peptide (2004), Biol. Chem., 385, 179-184.
[Marr 2004] Marr, R.A.; Guan, H.; Rockenstein, E.; Kindy, M.; Gage, F.H.; Verma, I.; Masliah, E.; Hersh, L.B. Neprilysin regulates amyloid Beta peptide levels (2004), J. Mol. Neurosci., 22, 5-11.
[Broccolini 2006] Broccolini, A.; Gidaro, T.; Morosetti, R.; Gliubizzi, C.; Servidei, T.; Pescatori, M.; Tonali, P.A.; Ricci, E.; Mirabella, M. Neprilysin participates in skeletal muscle regeneration and is accumulated in abnormal muscle fibres of inclusion body myositis (2006), J. Neurochem., 96, 777-789.
[Pardossi-Piquard 2006] Pardossi-Piquard, R.; Dunys, J.; Yu, G.; St.George-Hyslop, P.; Alves da Costa, C.; Checler, F. Neprilysin activity and expression are controlled by nicastrin (2006), J. Neurochem., 97, 1052-1056.
[Iwata 2004] Iwata, N.; Mizukami, H.; Shirotani, K.; Takaki, Y.; Muramatsu, S.; Lu, B.; Gerard, N.P.; Gerard, C.; Ozawa, K.; Saido, T.C. Presynaptic localization of neprilysin contributes to efficient clearance of amyloid-beta peptide in mouse brain (2004), J. Neurosci., 24, 991-998.
[Huang 2004] Huang, J.; Guan, H.; Booze, R.M.; Eckman, C.B.; Hersh, L.B. Estrogen regulates neprilysin activity in rat brain (2004), Neurosci. Lett., 367, 85-87.
[Carter 2006] Carter, T.L.; Pedrini, S.; Ghiso, J.; Ehrlich, M.E.; Gandy, S. Brain neprilysin activity and susceptibility to transgene-induced Alzheimer amyloidosis (2006), Neurosci. Lett., 392, 235-239.
[Skidgel 2004] Skidgel, R.A.; Erdoes, E.G. Angiotensin converting enzyme (ACE) and neprilysin hydrolyze neuropeptides: a brief history, the beginning and follow-ups to early studies (2004), Peptides, 25, 521-525.
[Song 2004] Song, J.; Aumueller, G.; Xiao, F.; Wilhelm, B.; Albrecht, M. Cell specific expression of CD10/neutral endopeptidase 24.11 gene in human prostatic tissue and cells (2004), Prostate, 58, 394-405.
[de Gortari 2007] de Gortari, P.; Vargas, M.A.; Martinez, A.; Garcia-Vazquez, A.I.; Uribe, R.M.; Chavez-Gutierrez, L.; Magdaleno, V.; Boileau, G.; Charli, J.L.; Joseph-Bravo, P. Stage-specific modulation of neprilysin and aminopeptidase N in the limbic system during kindling progression (2007), J. Mol. Neurosci., 33, 252-261.
[Barros 2007] Barros, N.M.; Campos, M.; Bersanetti, P.A.; Oliveira, V.; Juliano, M.A.; Boileau, G.; Juliano, L.; Carmona, A.K. Neprilysin carboxydipeptidase specificity studies and improvement in its detection with fluorescence energy transfer peptides (2007), Biol. Chem., 388, 447-455.
[Pryde 2007] Pryde, D.C.; Cook, A.S.; Burring, D.J.; Jones, L.H.; Foll, S.; Platts, M.Y.; Sanderson, V.; Corless, M.; Stobie, A.;Middleton, D.S.; Foster, L.; Barker, L.; Van Der Graaf, P.; Stacey, P.; Kohl, C.; Coggon, S.; Beaumont, K. Novel selective inhibitors of neutral endopeptidase for the treatment of female sexual arousal disorder (2007), Bioorg. Med. Chem., 15, 142-159.
[Moro 2007] Moro, C.; Klimcakova, E.; Lafontan, M.; Berlan, M.; Galitzky, J. Phosphodiesterase-5A and neutral endopeptidase activities in human adipocytes do not control atrial natriuretic peptide-mediated lipolysis (2007), Br. J. Pharmacol., 152, 1102-1110.
[Miners 2006] Miners, J.S.; Van Helmond, Z.; Chalmers, K.; Wilcock, G.; Love, S.; Kehoe, P.G. Decreased expression and activity of neprilysin in Alzheimer disease are associated with cerebral amyloid angiopathy (2006), J. Neuropathol. Exp. Neurol., 65, 1012-1021.
[Miners 2008] Miners, J.S.; Verbeek, M.M.; Rikkert, M.O.; Kehoe, P.G.; Love, S. Immunocapture-based fluorometric assay for the measurement of neprilysin-specific enzyme activity in brain tissue homogenates and cerebrospinal fluid (2008), J. Neurosci. Methods, 167, 229-236.
[Daily 2006] Daily, A.; Nath, A.; Hersh, L.B. Tat peptides inhibit neprilysin (2006), J. NeuroVirol., 12, 153-160.
[Dolcini 2008] Dolcini, V.; Dunys, J.; Sevalle, J.; Chen, F.; Guillot-Sestier, M.V.; St George-Hyslop, P.; Fraser, P.E.; Checler, F. TMP21 regulates Abeta production but does not affect caspase-3, p53, and neprilysin (2008), Biochem. Biophys. Res. Commun., 371, 69-74.
[Chen 2009] Chen, K.L.; Wang, S.S.; Yang, Y.Y.; Yuan, R.Y.; Chen, R.M.; Hu, C.J. The epigenetic effects of amyloid-beta(1-40) on global DNA and neprilysin genes in murine cerebral endothelial cells (2009), Biochem. Biophys. Res. Commun., 378, 57-61.
[Bukowska 2008] Bukowska, A.; Lendeckel, U.; Krohn, A.; Keilhoff, G.; ten Have, S.; Neumann, K.H.; Goette, A. Atrial fibrillation down-regulates renal neutral endopeptidase expression and induces profibrotic pathways in the kidney (2008), Europace, 10, 1212-1217.
[Burgos-Ramos 2009] Burgos-Ramos, E.; Puebla-Jimenez, L.; Arilla-Ferreiro, E. Minocycline prevents Abeta(25-35)-induced reduction of somatostatin and neprilysin content in rat temporal cortex (2009), Life Sci., 84, 205-210.
[Takeuchi 2008] Takeuchi, Y.; Uetsuka, K.; Murayama, M.; Kikuta, F.; Takashima, A.; Doi, K.; Nakayama, H. Complementary distributions of amyloid-beta and neprilysin in the brains of dogs and cats (2008), Vet. Pathol., 45, 455-466.
[Belyaev 2009] Belyaev, N.; Nalivaeva, N.; Makova, N.; Turner, A. Neprilysin gene expression requires binding of the amyloid precursor protein intracellular domain to its promoter: Implications for Alzheimer disease (2009), EMBO Rep., 10, 94-100.
[Fitzpatrick 2009] Fitzpatrick, P.A.; Guinan, A.F.; Walsh, T.G.; Murphy, R.P.; Killeen, M.T.; Tobin, N.P.; Pierotti, A.R.; Cummins, P.M. Down-regulation of neprilysin (EC3.4.24.11) expression in vascular endothelial cells by laminar shear stress involves NADPH oxidase-dependent ROS production (2009), Int. J. Biochem. Cell Biol., 41, 2287-2294.
[Liang 2010] Liang, K.; Yang, L.; Yin, C.; Xiao, Z.; Zhang, J.; Liu, Y.; Huang, J. Estrogen stimulates degradation of beta-amyloid peptide by up-regulating neprilysin (2010), J. Biol. Chem., 285, 935-942.
[Meyer 2009] Meyer, H.; Panz, M.; Zmojdzian, M.; Jagla, K.; Paululat, A. Neprilysin 4, a novel endopeptidase from Drosophila melanogaster, displays distinct substrate specificities and exceptional solubility states (2009), J. Exp. Biol., 212, 3673-3683.
[Gunia 2010] Gunia, S. Molecular interaction between arsenic hydrate microcrystals and the cell-surface endopeptidase CD10 (neprilysin) - a possible link to the development of renal and cutaneous malignancies upon occupational exposure to arsenic compounds? (2010), Med. Hypotheses, 75, 35-37.
[Sekiguchi 2009] Sekiguchi, H.; Habuchi, C.; Iritani, S.; Arai, T.; Ozaki, N. Expression of neprilysin, somatostatin and the somatostatin sst5 receptor in the hippocampal formation of brains from Alzheimers disease patients (2009), Psychogeriatrics, 9, 132-138.
[Groubman 2010] Groubman, M.A.; Kamanina, Y.V.; Petrushanko, I.I.u.; Rubtsov, A.M.; Lopina, O.D. Neutral endopeptidase neprilysin is copurified with Na,K-ATPase from rabbit outer medulla and hydrolyzes its alpha-subunit (2010), Biochemistry (Moscow), 75, 1281-1284.
[Li 2010] Li, M.; Sun, M.; Liu, Y.; Yu, J.; Yang, H.; Fan, D.; Chui, D. Copper downregulates neprilysin activity through modulation of neprilysin degradation (2010), J. Alzheimers Dis., 19, 161-169.
[Morales-Mulia 2012] Morales-Mulia, M.; de Gortari, P.; Amaya, M.I.; Mendez, M. Activity and expression of enkephalinase and aminopeptidase N in regions of the mesocorticolimbic system are selectively modified by acute ethanol administration (2012), J. Mol. Neurosci., 46, 58-67.
[Leuchte 2015] Leuchte, H.H.; Prechtl, C.; Callegari, J.; Meis, T.; Haziraj, S.; Bevec, D.; Behr, J. Augmentation of the effects of vasoactive intestinal peptide aerosol on pulmonary hypertension via coapplication of a neutral endopeptidase 24.11 inhibitor (2015), Am. J. Physiol. Lung Cell Mol. Physiol., 308, L563-L568.
[Kuruppu 2014] Kuruppu, S.; Rajapakse, N.W.; Minond, D.; Smith, A.I. Production of soluble neprilysin by endothelial cells (2014), Biochem. Biophys. Res. Commun., 446, 423-427.
[Park 2013] Park, M.H.; Lee, J.K.; Choi, S.; Ahn, J.; Jin, H.K.; Park, J.S.; Bae, J.S. Recombinant soluble neprilysin reduces amyloid-beta accumulation and improves memory impairment in Alzheimers disease mice (2013), Brain Res., 1529, 113-124.
[Marr 2014] Marr, R.A.; Hafez, D.M. Amyloid-beta and Alzheimers disease: the role of neprilysin-2 in amyloid-beta clearance (2014), Front. Aging Neurosci., 6, 187.
[Pope 2014] Pope, D.; Madura, J.D.; Cascio, M. beta-Amyloid and neprilysin computational studies identify critical residues implicated in binding specificity (2014), J. Chem. Inf. Model., 54, 1157-1165.
[Sato 2012] Sato, K.; Tanabe, C.; Yonemura, Y.; Watahiki, H.; Zhao, Y.; Yagishita, S.; Ebina, M.; Suo, S.; Futai, E.; Murata, M.; Ishiura, S. Localization of mature neprilysin in lipid rafts (2012), J. Neurosci. Res., 90, 870-877.
[Sexton 2012] Sexton, T.; Hitchcook, L.J.; Rodgers, D.W.; Bradley, L.H.; Hersh, L.B. Active site mutations change the cleavage specificity of neprilysin (2012), PLoS ONE, 7, e32343.
[Morisaki 2013] Morisaki, N.; Ohuchi, A.; Moriwaki, S. The role of neprilysin in regulating the hair cycle (2013), PLoS ONE, 8, e55947.
[Webster 2014] Webster, C.I.; Burrell, M.; Olsson, L.L.; Fowler, S.B.; Digby, S.; Sandercock, A.; Snijder, A.; Tebbe, J.; Haupts, U.; Grudzinska, J.; Jermutus, L.; Andersson, C. Engineering neprilysin activity and specificity to create a novel therapeutic for Alzheimers disease (2014), PLoS ONE, 9, e104001.
[Chin-Chan 2015] Chin-Chan, M.; Segovia, J.; Quintanar, L.; Arcos-Lopez, T.; Hersh, L.B.; Chow, K.M.; Rodgers, D.W.; Quintanilla-Vega, B. Mercury reduces the enzymatic activity of neprilysin in differentiated SH-SY5Y cells (2015), Toxicol. Sci., 145, 128-137.
[McKinnie 2016] McKinnie, S.M.; Fischer, C.; Tran, K.M.; Wang, W.; Mosquera, F.; Oudit, G.Y.; Vederas, J.C. The metalloprotease neprilysin degrades and inactivates apelin peptides (2016), ChemBioChem, 17, 1495-1498 .
[Hornung 2019] Hornung, K.; Zampar, S.; Engel, N.; Klafki, H.; Liepold, T.; Bayer, T.A.; Wiltfang, J.; Jahn, O.; Wirths, O. N-terminal truncated Abeta4-42 is a substrate for neprilysin degradation in vitro and in vivo (2019), J. Alzheimers Dis., 67, 849-858 .
[Moss 2018] Moss, S.; Subramanian, V.; Acharya, K.R. High resolution crystal structure of substrate-free human neprilysin (2018), J. Struct. Biol., 204, 19-25 .
[Ul-Haq 2016] Ul-Haq, Z.; Usmani, S.; Iqbal, S.; Zia, S.R. In silico based investigation of dynamic variations in neprilysin (NEP and NEP2) proteins for extracting the point of specificity (2016), Mol. Biosyst., 12, 1024-1036 .
[de Oliveira 2018] de Oliveira, R.W.; Julian, G.S.; Perry, J.C.; Tufik, S.; Chagas, J.R. Chronic intermittent hypoxia induces changes on the expression and activity of neprilysin (EC 3.4.24.11) in the brain of rats (2018), Neurosci. Lett., 678, 43-47 .
[Becker 2018] Becker, M.; Moore, A.; Naughton, M.; Boland, B.; Siems, W.E.; Walther, T. Neprilysin degrades murine amyloid-beta (Abeta) more efficiently than human Abeta further implication for species-specific amyloid accumulation (2018), Neurosci. Lett., 686, 74-79 .
[Chen 2016] Chen, P.T.; Chen, C.L.; Lin, L.T.; Lo, C.H.; Hu, C.J.; Chen, R.P.; Wang, S.S. Design of peptide substrate for sensitively and specifically detecting two Abeta-degrading enzymes neprilysin and angiotensin-converting enzyme (2016), PLoS ONE, 11, e0153360 .
[Schiering 2016] Schiering, N.; DArcy, A.; Villard, F.; Ramage, P.; Logel, C.; Cumin, F.; Ksander, G.M.; Wiesmann, C.; Karki, R.G.; Mogi, M. Structure of neprilysin in complex with the active metabolite of sacubitril (2016), Sci. Rep., 6, 27909 .